Kinetic measurements of one enzymatic reaction
Pinus sylvestris: pinosylvin synthase (EC 2.3.1.146).
  - forward direction; rate law Michaelis-Menten; recombinant; pH 7, 37 °C; concentration(unknown compound) 0.005 to 0.01 mg/ml, Vmax/Km(Phenylpropionyl-CoA) 3e-08 katal M^-1 g^-1, Vmax 1.6e-07 katal g^-1, concentration(Phenylpropionyl-CoA) 2e-06 to 2e-05 M, concentration(Malonyl-CoA) 1.5e-05 M, Km(Phenylpropionyl-CoA) 3e-06 to 8e-06 M

Reaction: 3 Malonyl-CoA + Phenylpropionyl-CoA <-> 4 Coenzyme A + 4 CO2 + Dihydropinosylvin (SABIO-RK)
MetaNetX Reaction: MNXR172305